# toluene-cis-1,2-dihydrodiol:NAD+ oxidoreductase
KEGG reaction R04088

## Equation
Toluene-cis-dihydrodiol + NAD+ <=> 2,3-Dihydroxytoluene + NADH + H+

## Compounds
- NAD+ (C00003, C21H28N7O14P2)
- NADH (C00004, C21H29N7O14P2)
- H+ (C00080, H)
- 2,3-Dihydroxytoluene (C02923, C7H8O2)
- Toluene-cis-dihydrodiol (C04592, C7H10O2)

## Substrate-product pairs
- NAD+ / NADH (RC00001)
- 2,3-Dihydroxytoluene / Toluene-cis-dihydrodiol (RC00534)

## Pathways
- Toluene degradation (map00623)
- Metabolic pathways (map01100)
- Microbial metabolism in diverse environments (map01120)
- Degradation of aromatic compounds (map01220)

## Modules
- Benzene/toluene degradation, benzene => catechol / toluene => 3-methylcatechol (M00547)

## Enzymes
- cis-1,2-dihydrobenzene-1,2-diol dehydrogenase (EC 1.3.1.19)

## Orthologs
- cis-1,2-dihydrobenzene-1,2-diol/chlorobenzene dihydrodiol dehydrogenase (todD, tcbB, K16269)

## Cross-references
- RHEA: 25196
